AKAP12 (A kinase (PRKA) anchor protein 12)
Signalling relations curated in SPIKE. Organism: Homo sapiens.

Upstream: ATM regulates (effect not stated) AKAP12 by phosphorylation [Matsuoka 2007, PMID 17525332]
Interacts with: PDE4D (IP) [PMID 16642035]; PRKAR2A [PMID 16642035]